1,3-di(1H-indol-3-yl)propan-2-one
Mus musculus, Comparative Toxicogenomics Database, MeSH C547592

Interactions in context:
- 1,3-di(1H-indol-3-yl)propan-2-one binds to and results in increased activity of AHR protein (PMID 19860415)
